Pathway: tetrahydrofolate interconversion
Organism: Methylobacterium nodulans (strain LMG 21967 / CNCM I-2342 / ORS 2060)

Class: One-carbon metabolism

Member: Formate--tetrahydrofolate ligase, gene fhs (Mnod_4459), UniProt B8IBS4, EC 6.3.4.3
  (6S)-5,6,7,8-tetrahydrofolate + formate + ATP = (6R)-10-formyltetrahydrofolate + ADP + phosphate [RHEA:20221]
  Evidence for the pathway: by sequence model
